Organism: Homo sapiens
Source: OmniPath curated transcription factor targets (part 1 of 6)

Targets, with the resources that list them (4298):
- AAGAB: HTRIdb; PMID 20554955
- AAK1: HTRIdb; PMID 20554955
- AAMP (angio associated migratory cell protein): HTRIdb; PMID 20554955
- AARS1: HTRIdb; PMID 20554955
- AARSD1: HTRIdb; PMID 20554955
- ABCA1: HTRIdb; PMID 20554955
- ABCA12: HTRIdb; PMID 20554955
- ABCA6 (ATP binding cassette subfamily A member 6): HTRIdb; PMID 20554955
- ABCA9: HTRIdb; PMID 20554955
- ABCB9: HTRIdb; PMID 20554955
- ABCC1: HTRIdb; PMID 20554955
- ABCC4: HTRIdb; PMID 20554955
- ABCD2: HTRIdb; PMID 20554955
- ABCF1: HTRIdb; PMID 20554955
- ABCG1 (ATP binding cassette subfamily G member 1): HTRIdb; PMID 20554955
- ABHD10: HTRIdb; PMID 20554955
- ABHD17B: HTRIdb; PMID 20554955
- ABI1: HTRIdb; PMID 20554955
- ABL2: HTRIdb; PMID 20554955
- ABLIM1: HTRIdb; PMID 20554955
- ABRACL: HTRIdb; PMID 20554955
- ABT1: HTRIdb; PMID 20554955
- ABTB2: HTRIdb; PMID 20554955
- ACAD11: HTRIdb; PMID 20554955
- ACAD8: HTRIdb; PMID 20554955
- ACBD4: HTRIdb; PMID 20554955
- ACLY: HTRIdb; PMID 20554955
- ACMSD: HTRIdb; PMID 20554955
- ACO2: HTRIdb; PMID 20554955
- ACOT13: HTRIdb; PMID 20554955
- ACOXL: HTRIdb; PMID 20554955
- ACSL1 (acyl-CoA synthetase long chain family member 1): HTRIdb; PMID 20554955
- ACSL5 (acyl-CoA synthetase long chain family member 5): HTRIdb; PMID 20554955
- ACSM6: HTRIdb; PMID 20554955
- ACSS1: HTRIdb; PMID 20554955
- ACTA1: HTRIdb; PMID 20554955
- ACTA2: HTRIdb; PMID 20554955
- ACTBL2 (actin beta like 2): HTRIdb; PMID 20554955
- ACTR3: HTRIdb; PMID 20554955
- ACTR6 (actin related protein 6): HTRIdb; PMID 20554955
- ACTRT3: HTRIdb; PMID 20554955
- ACVR1: HTRIdb; PMID 20554955
- ACVR1B: HTRIdb; PMID 20554955
- ACVR1C (activin A receptor type 1C): HTRIdb; PMID 20554955
- ACVR2A: HTRIdb; PMID 20554955
- ACVRL1: HTRIdb; PMID 20554955
- ADAM10: HTRIdb; PMID 20554955
- ADAM12: HTRIdb; PMID 20554955
- ADAM15: HTRIdb; PMID 20554955
- ADAM17: HTRIdb; PMID 20554955
- ADAM19 (ADAM metallopeptidase domain 19): HTRIdb; PMID 20554955
- ADAM23: HTRIdb; PMID 20554955
- ADAM30: HTRIdb; PMID 20554955
- ADAM32: HTRIdb; PMID 20554955
- ADAM9: HTRIdb; PMID 20554955
- ADAMTS4: HTRIdb; PMID 20554955
- ADAMTS6: HTRIdb; PMID 20554955
- ADAMTSL4: HTRIdb; PMID 20554955
- ADAMTSL4-AS1 (ADAMTSL4 antisense RNA 1): HTRIdb; PMID 20554955
- ADARB1: HTRIdb; PMID 20554955
- ADARB2: HTRIdb; PMID 20554955
- ADAT2: HTRIdb; PMID 20554955
- ADCY7: HTRIdb; PMID 20554955
- ADD3: HTRIdb; PMID 20554955
- ADGB: HTRIdb; PMID 20554955
- ADGRA3: HTRIdb; PMID 20554955
- ADGRB3: HTRIdb; PMID 20554955
- ADGRE1: HTRIdb; PMID 20554955
- ADGRG1: HTRIdb; PMID 20554955
- ADGRG5 (adhesion G protein-coupled receptor G5): HTRIdb; PMID 20554955
- ADGRG6: HTRIdb; PMID 20554955
- ADGRL1: HTRIdb; PMID 20554955
- ADGRV1: HTRIdb; PMID 20554955
- ADHFE1: HTRIdb; PMID 20554955
- ADK: HTRIdb; PMID 20554955
- ADO (2-aminoethanethiol dioxygenase): HTRIdb; PMID 20554955
- ADORA2B: HTRIdb; PMID 20554955
- ADORA3: HTRIdb; PMID 20554955
- ADPGK: HTRIdb; PMID 20554955
- ADPRH (ADP-ribosylarginine hydrolase): HTRIdb; PMID 20554955
- ADRB1: HTRIdb; PMID 20554955
- ADSS2: HTRIdb; PMID 20554955
- ADTRP: HTRIdb; PMID 20554955
- AEBP2 (AE binding protein 2): HTRIdb; PMID 20554955
- AEN: HTRIdb; PMID 20554955
- AFDN: HTRIdb; PMID 20554955
- AFF1: HTRIdb; PMID 20554955
- AFF3: HTRIdb; PMID 20554955
- AFG2A: HTRIdb; PMID 20554955
- AFTPH: HTRIdb; PMID 20554955
- AGA: HTRIdb; PMID 20554955
- AGAP1: HTRIdb; PMID 20554955
- AGAP3: HTRIdb; PMID 20554955
- AGAP4: HTRIdb; PMID 20554955
- AGAP7P: HTRIdb; PMID 20554955
- AGFG1: HTRIdb; PMID 20554955
- AGO2: HTRIdb; PMID 20554955
- AHI1: HTRIdb; PMID 20554955
- AHNAK: HTRIdb; PMID 20554955
- AHR: HTRIdb; PMID 20554955
- AIDA: HTRIdb; PMID 20554955
- AIFM1: HTRIdb; PMID 20554955
- AIG1: HTRIdb; PMID 20554955
- AIM2: HTRIdb; PMID 20554955
- AJUBA: HTRIdb; PMID 20554955
- AK3: HTRIdb; PMID 20554955
- AK5 (adenylate kinase 5): HTRIdb; PMID 20554955
- AKAP11: HTRIdb; PMID 20554955
- AKAP12: HTRIdb; PMID 20554955
- AKAP13: HTRIdb; PMID 20554955
- AKAP14: HTRIdb; PMID 20554955
- AKAP4: HTRIdb; PMID 20554955
- AKAP7: HTRIdb; PMID 20554955
- AKAP8: HTRIdb; PMID 20554955
- AKAP8L: HTRIdb; PMID 20554955
- AKAP9: HTRIdb; PMID 20554955
- AKIRIN1: HTRIdb; PMID 20554955
- AKIRIN2: HTRIdb; PMID 20554955
- AKNA: HTRIdb; PMID 20554955
- AKR1A1: HTRIdb; PMID 20554955
- AKR1B1: HTRIdb; PMID 20554955
- AKR1C3: HTRIdb; PMID 20554955
- AKR1D1: HTRIdb; PMID 20554955
- AKT1S1: HTRIdb; PMID 20554955
- AKT3: HTRIdb; PMID 20554955
- ALCAM: HTRIdb; PMID 20554955
- ALDH16A1: HTRIdb; PMID 20554955
- ALDH1L2: HTRIdb; PMID 20554955
- ALG10B: HTRIdb; PMID 20554955
- ALG14: HTRIdb; PMID 20554955
- ALOX5AP: HTRIdb; PMID 20554955
- ALPK1: HTRIdb; PMID 20554955
- AMBRA1: HTRIdb; PMID 20554955
- AMFR: HTRIdb; PMID 20554955
- AMIGO2: HTRIdb; PMID 20554955
- AMN1: HTRIdb; PMID 20554955
- AMPD3 (adenosine monophosphate deaminase 3): HTRIdb; PMID 20554955
- AMZ2: HTRIdb; PMID 20554955
- ANAPC1: HTRIdb; PMID 20554955
- ANAPC10: HTRIdb; PMID 20554955
- ANAPC16: HTRIdb; PMID 20554955
- ANG: HTRIdb; PMID 20554955
- ANGPTL6: HTRIdb; PMID 20554955
- ANK1: HTRIdb; PMID 20554955
- ANK3: HTRIdb; PMID 20554955
- ANKAR: HTRIdb; PMID 20554955
- ANKDD1B: HTRIdb; PMID 20554955
- ANKFN1: HTRIdb; PMID 20554955
- ANKH: HTRIdb; PMID 20554955
- ANKRD11 (ankyrin repeat domain 11): HTRIdb; PMID 20554955
- ANKRD12: HTRIdb; PMID 20554955
- ANKRD13A: HTRIdb; PMID 20554955
- ANKRD13D: HTRIdb; PMID 20554955
- ANKRD17: HTRIdb; PMID 20554955
- ANKRD22: HTRIdb; PMID 20554955
- ANKRD26: HTRIdb; PMID 20554955
- ANKRD28: HTRIdb; PMID 20554955
- ANKRD30BL: HTRIdb; PMID 20554955
- ANKRD34A: HTRIdb; PMID 20554955
- ANKRD36BP1: HTRIdb; PMID 20554955
- ANKRD37: HTRIdb; PMID 20554955
- ANKRD40: HTRIdb; PMID 20554955
- ANKRD44: HTRIdb; PMID 20554955
- ANKRD46 (ankyrin repeat domain 46): HTRIdb; PMID 20554955
- ANKRD55 (ankyrin repeat domain 55): HTRIdb; PMID 20554955
- ANKS1A: HTRIdb; PMID 20554955
- ANKS6: HTRIdb; PMID 20554955
- ANO10: HTRIdb; PMID 20554955
- ANO2: HTRIdb; PMID 20554955
- ANO3: HTRIdb; PMID 20554955
- ANO8 (anoctamin 8): HTRIdb; PMID 20554955
- ANP32A: HTRIdb; PMID 20554955
- ANTXR2 (ANTXR cell adhesion molecule 2): HTRIdb; PMID 20554955
- ANXA1: HTRIdb; PMID 20554955
- ANXA11: HTRIdb; PMID 20554955
- ANXA2 (annexin A2): HTRIdb; PMID 20554955
- ANXA2R: HTRIdb; PMID 20554955
- ANXA6: HTRIdb; PMID 20554955
- ANXA9: HTRIdb; PMID 20554955
- AOAH (acyloxyacyl hydrolase): HTRIdb; PMID 20554955
- AOPEP: HTRIdb; PMID 20554955
- AP1AR: HTRIdb; PMID 20554955
- AP2A1 (adaptor related protein complex 2 subunit alpha 1): HTRIdb; PMID 20554955
- AP3B1: HTRIdb; PMID 20554955
- AP3M2: HTRIdb; PMID 20554955
- AP4B1: HTRIdb; PMID 20554955
- AP4M1: HTRIdb; PMID 20554955
- AP5S1 (adaptor related protein complex 5 subunit sigma 1): HTRIdb; PMID 20554955
- APBB1IP: HTRIdb; PMID 20554955
- APBB2: HTRIdb; PMID 20554955
- APC: HTRIdb; PMID 20554955
- APEX1: HTRIdb; PMID 20554955
- APOA1: HTRIdb; PMID 20554955
- APOBEC4 (apolipoprotein B mRNA editing enzyme catalytic polypeptide like 4): HTRIdb; PMID 20554955
- APOD: HTRIdb; PMID 20554955
- APOLD1: HTRIdb; PMID 20554955
- APOM: HTRIdb; PMID 20554955
- APP: HTRIdb; PMID 20554955
- APPL2: HTRIdb; PMID 20554955
- AQP10: HTRIdb; PMID 20554955
- ARAP1: HTRIdb; PMID 20554955
- ARAP2: HTRIdb; PMID 20554955
- ARB2A: HTRIdb; PMID 20554955
- ARF6: HTRIdb; PMID 20554955
- ARHGAP10: HTRIdb; PMID 20554955
- ARHGAP11A: HTRIdb; PMID 20554955
- ARHGAP11B: HTRIdb; PMID 20554955
- ARHGAP12: HTRIdb; PMID 20554955
- ARHGAP15: HTRIdb; PMID 20554955
- ARHGAP18: HTRIdb; PMID 20554955
- ARHGAP25 (Rho GTPase activating protein 25): HTRIdb; PMID 20554955
- ARHGAP26: HTRIdb; PMID 20554955
- ARHGAP35: HTRIdb; PMID 20554955
- ARHGAP42: HTRIdb; PMID 20554955
- ARHGAP5: HTRIdb; PMID 20554955
- ARHGAP9: HTRIdb; PMID 20554955
- ARHGDIB: HTRIdb; PMID 20554955
- ARHGEF12: HTRIdb; PMID 20554955
- ARHGEF17 (Rho guanine nucleotide exchange factor 17): HTRIdb; PMID 20554955
- ARHGEF26: HTRIdb; PMID 20554955
- ARHGEF3: HTRIdb; PMID 20554955
- ARHGEF35: HTRIdb; PMID 20554955
- ARHGEF38: HTRIdb; PMID 20554955
- ARHGEF6: HTRIdb; PMID 20554955
- ARHGEF7: HTRIdb; PMID 20554955
- ARID1A: HTRIdb; PMID 20554955
- ARID1B: HTRIdb; PMID 20554955
- ARID2: HTRIdb; PMID 20554955
- ARID4A: HTRIdb; PMID 20554955
- ARID4B: HTRIdb; PMID 20554955
- ARID5A: HTRIdb; PMID 20554955
- ARID5B: HTRIdb; PMID 20554955
- ARK2C (arkadia (RNF111) C-terminal like ring finger ubiquitin ligase 2C): HTRIdb; PMID 20554955
- ARK2N (arkadia (RNF111) N-terminal like PKA signaling regulator 2N): HTRIdb; PMID 20554955
- ARL10: HTRIdb; PMID 20554955
- ARL13B: HTRIdb; PMID 20554955
- ARL17B: HTRIdb; PMID 20554955
- ARL2: HTRIdb; PMID 20554955
- ARL4A: HTRIdb; PMID 20554955
- ARL4C: HTRIdb; PMID 20554955
- ARL5B: HTRIdb; PMID 20554955
- ARL6IP5: HTRIdb; PMID 20554955
- ARL6IP6: HTRIdb; PMID 20554955
- ARL8B: HTRIdb; PMID 20554955
- ARMC2: HTRIdb; PMID 20554955
- ARMH1: HTRIdb; PMID 20554955
- ARNT: HTRIdb; PMID 20554955
- ARPC1B: HTRIdb; PMID 20554955
- ARPC2: HTRIdb; PMID 20554955
- ARPC5: HTRIdb; PMID 20554955
- ARRB2: HTRIdb; PMID 20554955
- ARRDC3: HTRIdb; PMID 20554955
- ARSA: HTRIdb; PMID 20554955
- ARSG: HTRIdb; PMID 20554955
- ARSJ: HTRIdb; PMID 20554955
- ARSK: HTRIdb; PMID 20554955
- ARV1: HTRIdb; PMID 20554955
- ASAP1: HTRIdb; PMID 20554955
- ASAP2: HTRIdb; PMID 20554955
- ASB2: HTRIdb; PMID 20554955
- ASB3: HTRIdb; PMID 20554955
- ASB4: HTRIdb; PMID 20554955
- ASCC1: HTRIdb; PMID 20554955
- ASH1L: HTRIdb; PMID 20554955
- ASPH: HTRIdb; PMID 20554955
- ASPHD2: HTRIdb; PMID 20554955
- ASPM: HTRIdb; PMID 20554955
- ASPN: HTRIdb; PMID 20554955
- ASPRV1: HTRIdb; PMID 20554955
- ASTN1 (astrotactin 1): HTRIdb; PMID 20554955
- ASXL1: HTRIdb; PMID 20554955
- ASXL2: HTRIdb; PMID 20554955
- ATAD5: HTRIdb; PMID 20554955
- ATAT1: HTRIdb; PMID 20554955
- ATE1 (arginyltransferase 1): HTRIdb; PMID 20554955
- ATF3: HTRIdb; PMID 20554955
- ATF6B: HTRIdb; PMID 20554955
- ATF7: HTRIdb; PMID 20554955
- ATF7IP: HTRIdb; PMID 20554955
- ATF7IP2: HTRIdb; PMID 20554955
- ATG10: HTRIdb; PMID 20554955
- ATG12: HTRIdb; PMID 20554955
- ATG14: HTRIdb; PMID 20554955
- ATG16L1: HTRIdb; PMID 20554955
- ATG2A: HTRIdb; PMID 20554955
- ATG5: HTRIdb; PMID 20554955
- ATL1: HTRIdb; PMID 20554955
- ATM: HTRIdb; PMID 20554955
- ATN1: HTRIdb; PMID 20554955
- ATP10A: HTRIdb; PMID 20554955
- ATP10B: HTRIdb; PMID 20554955
- ATP11B: HTRIdb; PMID 20554955
- ATP1A1: HTRIdb; PMID 20554955
- ATP2A2: HTRIdb; PMID 20554955
- ATP2B1: HTRIdb; PMID 20554955
- ATP2B4: HTRIdb; PMID 20554955
- ATP5F1B: HTRIdb; PMID 20554955
- ATP5IF1: HTRIdb; PMID 20554955
- ATP5PB: HTRIdb; PMID 20554955
- ATP6V0A4: HTRIdb; PMID 20554955
- ATP6V1B2: HTRIdb; PMID 20554955
- ATP6V1E2: HTRIdb; PMID 20554955
- ATP6V1G2: HTRIdb; PMID 20554955
- ATP6V1G3: HTRIdb; PMID 20554955
- ATP8A1: HTRIdb; PMID 20554955
- ATP8A2: HTRIdb; PMID 20554955
- ATP8B2: HTRIdb; PMID 20554955
- ATP8B4: HTRIdb; PMID 20554955
- ATRAID: HTRIdb; PMID 20554955
- ATXN1: HTRIdb; PMID 20554955
- ATXN2: HTRIdb; PMID 20554955
- ATXN7 (ataxin 7): HTRIdb; PMID 20554955
- ATXN7L1: HTRIdb; PMID 20554955
- AUH: HTRIdb; PMID 20554955
- AURKB (aurora kinase B): HTRIdb; PMID 20554955
- AUTS2: HTRIdb; PMID 20554955
- AVL9: HTRIdb; PMID 20554955
- AXIN2: HTRIdb; PMID 20554955
- AXL: HTRIdb; PMID 20554955
- AZI2: HTRIdb; PMID 20554955
- AZIN2: HTRIdb; PMID 20554955
- B2M: HTRIdb; PMID 20554955
- B3GALNT1: HTRIdb; PMID 20554955
- B3GALNT2: HTRIdb; PMID 20554955
- B3GALT4: HTRIdb; PMID 20554955
- B3GAT3: HTRIdb; PMID 20554955
- B3GNT2: HTRIdb; PMID 20554955
- B3GNT5: HTRIdb; PMID 20554955
- B3GNT9 (UDP-GlcNAc:betaGal beta-1,3-N-acetylglucosaminyltransferase 9): HTRIdb; PMID 20554955
- B4GALNT3: HTRIdb; PMID 20554955
- B4GALT1: HTRIdb; PMID 20554955
- B4GALT3: HTRIdb; PMID 20554955
- B4GALT5: HTRIdb; PMID 20554955
- BABAM2: HTRIdb; PMID 20554955
- BACE1: HTRIdb; PMID 20554955
- BACH1: HTRIdb; PMID 20554955
- BACH2: HTRIdb; PMID 20554955
- BAG6: HTRIdb; PMID 20554955
- BAHCC1: HTRIdb; PMID 20554955
- BAK1: HTRIdb; PMID 20554955
- BANK1: HTRIdb; PMID 20554955
- BARX2: HTRIdb; PMID 20554955
- BATF3: HTRIdb; PMID 20554955
- BAZ2A: HTRIdb; PMID 20554955
- BAZ2B: HTRIdb; PMID 20554955
- BBS4: HTRIdb; PMID 20554955
- BBS7 (Bardet-Biedl syndrome 7): HTRIdb; PMID 20554955
- BBS9: HTRIdb; PMID 20554955
- BBX: HTRIdb; PMID 20554955
- BCAR3: HTRIdb; PMID 20554955
- BCAS2: HTRIdb; PMID 20554955
- BCAS3: HTRIdb; PMID 20554955
- BCAT1: HTRIdb; PMID 20554955
- BCKDHB: HTRIdb; PMID 20554955
- BCL11B: HTRIdb; PMID 20554955
- BCL2: HTRIdb; PMID 20554955
- BCL2A1: HTRIdb; PMID 20554955
- BCL2L1: HTRIdb; PMID 20554955
- BCL2L11: HTRIdb; PMID 20554955
- BCL2L14: HTRIdb; PMID 20554955
- BCL2L15 (BCL2 like 15): HTRIdb; PMID 20554955
- BCL6: HTRIdb; PMID 20554955
- BCL9: HTRIdb; PMID 20554955
- BCL9L: HTRIdb; PMID 20554955
- BDH2: HTRIdb; PMID 20554955
- BDP1: HTRIdb; PMID 20554955
- BEND5: HTRIdb; PMID 20554955
- BFSP1: HTRIdb; PMID 20554955
- BICDL1: HTRIdb; PMID 20554955
- BICDL2: HTRIdb; PMID 20554955
- BICRAL: HTRIdb; PMID 20554955
- BID: HTRIdb; PMID 20554955
- BIN2: HTRIdb; PMID 20554955
- BIRC2: HTRIdb; PMID 20554955
- BIRC3: CollecTRI, ExTRI, HTRIdb, NTNU.Curated; PMID 23201402, 20554955
- BIVM: HTRIdb; PMID 20554955
- BLM: HTRIdb; PMID 20554955
- BLOC1S4: HTRIdb; PMID 20554955
- BLTP3B: HTRIdb; PMID 20554955
- BLZF1: HTRIdb; PMID 20554955
- BMAL2: HTRIdb; PMID 20554955
- BMF: HTRIdb; PMID 20554955
- BMI1: HTRIdb; PMID 20554955
- BMP10: HTRIdb; PMID 20554955
- BMPR1B (bone morphogenetic protein receptor type 1B): HTRIdb; PMID 20554955
- BNC2: HTRIdb; PMID 20554955
- BNIP2: HTRIdb; PMID 20554955
- BNIP5: HTRIdb; PMID 20554955
- BOLA1: HTRIdb; PMID 20554955
- BOLA2: HTRIdb; PMID 20554955
- BORCS5: HTRIdb; PMID 20554955
- BORCS6 (BLOC-1 related complex subunit 6): HTRIdb; PMID 20554955
- BORCS8: HTRIdb; PMID 20554955
- BPIFC: HTRIdb; PMID 20554955
- BPNT1: HTRIdb; PMID 20554955
- BPTF: HTRIdb; PMID 20554955
- BRAF: HTRIdb; PMID 20554955
- BRCA1: CollecTRI, DoRothEA, ExTRI, NTNU.Curated, TRRUST; PMID 23319807
- BRD10: HTRIdb; PMID 20554955
- BRD2: HTRIdb; PMID 20554955
- BRD4: HTRIdb; PMID 20554955
- BRD7: HTRIdb; PMID 20554955
- BRDT: HTRIdb; PMID 20554955
- BROX: HTRIdb; PMID 20554955
- BSCL2: HTRIdb; PMID 20554955
- BST1: HTRIdb; PMID 20554955
- BTBD1: HTRIdb; PMID 20554955
- BTBD19: HTRIdb; PMID 20554955
- BTBD9: HTRIdb; PMID 20554955
- BTD: HTRIdb; PMID 20554955
- BTF3L4: HTRIdb; PMID 20554955
- BTG1: HTRIdb; PMID 20554955
- BTG4: HTRIdb; PMID 20554955
- BTLA: HTRIdb; PMID 20554955
- BTN2A1: HTRIdb; PMID 20554955
- BTN2A2 (butyrophilin subfamily 2 member A2): HTRIdb; PMID 20554955
- BTN2A3P: HTRIdb; PMID 20554955
- BTN3A2: HTRIdb; PMID 20554955
- BTN3A3: HTRIdb; PMID 20554955
- BTRC: HTRIdb; PMID 20554955
- BUB3: HTRIdb; PMID 20554955
- BZW2: HTRIdb; PMID 20554955
- C11orf24: HTRIdb; PMID 20554955
- C12orf76: HTRIdb; PMID 20554955
- C14orf93: HTRIdb; PMID 20554955
- C15orf61: HTRIdb; PMID 20554955
- C17orf67: HTRIdb; PMID 20554955
- C17orf75: HTRIdb; PMID 20554955
- C18orf32: HTRIdb; PMID 20554955
- C18orf63: HTRIdb; PMID 20554955
- C1orf116 (chromosome 1 open reading frame 116): HTRIdb; PMID 20554955
- C1orf162: HTRIdb; PMID 20554955
- C1orf198: HTRIdb; PMID 20554955
- C1orf210: HTRIdb; PMID 20554955
- C1orf74: HTRIdb; PMID 20554955
- C1QTNF6: HTRIdb; PMID 20554955
- C1QTNF7 (C1q and TNF related 7): HTRIdb; PMID 20554955
- C1QTNF9: HTRIdb; PMID 20554955
- C2 (complement C2): HTRIdb; PMID 20554955
- C20orf96: HTRIdb; PMID 20554955
- C21orf91: HTRIdb; PMID 20554955
- C22orf42: HTRIdb; PMID 20554955
- C2CD2L (C2CD2 like): HTRIdb; PMID 20554955
- C2CD3: HTRIdb; PMID 20554955
- C2orf42 (chromosome 2 open reading frame 42): HTRIdb; PMID 20554955
- C3AR1: HTRIdb; PMID 20554955
- C3orf18: HTRIdb; PMID 20554955
- C4BPA: HTRIdb; PMID 20554955
- C4BPB: HTRIdb; PMID 20554955
- C5orf15: HTRIdb; PMID 20554955
- C5orf34: HTRIdb; PMID 20554955
- C6orf47: HTRIdb; PMID 20554955
- C6orf62: HTRIdb; PMID 20554955
- C6orf89: HTRIdb; PMID 20554955
- C7orf25: HTRIdb; PMID 20554955
- C8orf44 (chromosome 8 putative open reading frame 44): HTRIdb; PMID 20554955
- C9orf85: HTRIdb; PMID 20554955
- CA5B: HTRIdb; PMID 20554955
- CA6: HTRIdb; PMID 20554955
- CAB39: HTRIdb; PMID 20554955
- CABCOCO1: HTRIdb; PMID 20554955
- CACNA1C: HTRIdb; PMID 20554955
- CACNA1D: HTRIdb; PMID 20554955
- CACNA2D1: HTRIdb; PMID 20554955
- CACNB2: HTRIdb; PMID 20554955
- CACNB4: HTRIdb; PMID 20554955
- CACUL1: HTRIdb; PMID 20554955
- CAD (carbamoyl-phosphate synthetase 2, aspartate transcarbamylase, and dihydroorotase): HTRIdb; PMID 20554955
- CADM1: HTRIdb; PMID 20554955
- CADM2: HTRIdb; PMID 20554955
- CAGE1: HTRIdb; PMID 20554955
- CALCB: HTRIdb; PMID 20554955
- CALCOCO2: HTRIdb; PMID 20554955
- CALCRL: HTRIdb; PMID 20554955
- CALM1: HTRIdb; PMID 20554955
- CALM2: HTRIdb; PMID 20554955
- CALML3: HTRIdb; PMID 20554955
- CAMK1D: HTRIdb; PMID 20554955
- CAMK2D: HTRIdb; PMID 20554955
- CAMK4: HTRIdb; PMID 20554955
- CAMKMT: HTRIdb; PMID 20554955
- CAMLG: HTRIdb; PMID 20554955
- CAMSAP2: HTRIdb; PMID 20554955
- CAND2: HTRIdb; PMID 20554955
- CAP1: HTRIdb; PMID 20554955
- CAP2: HTRIdb; PMID 20554955
- CAPZA1: HTRIdb; PMID 20554955
- CAPZB: HTRIdb; PMID 20554955
- CARD8: HTRIdb; PMID 20554955
- CARF: HTRIdb; PMID 20554955
- CARMIL1 (capping protein regulator and myosin 1 linker 1): HTRIdb; PMID 20554955
- CARS1: HTRIdb; PMID 20554955
- CASC2: HTRIdb; PMID 20554955
- CASK: HTRIdb; PMID 20554955
- CASP10: HTRIdb; PMID 20554955
- CASP2: HTRIdb; PMID 20554955
- CASP3: CollecTRI, ExTRI, HTRIdb, NTNU.Curated; PMID 23201402, 20554955
- CASP4 (caspase 4): HTRIdb; PMID 20554955
- CASP8: HTRIdb; PMID 20554955
- CASP9: CollecTRI, ExTRI, HTRIdb, NTNU.Curated; PMID 23201402, 20554955
- CASTOR1: HTRIdb; PMID 20554955
- CATSPERE: HTRIdb; PMID 20554955
- CBFB: HTRIdb; PMID 20554955
- CBL: HTRIdb; PMID 20554955
- CBLB: HTRIdb; PMID 20554955
- CBR1: HTRIdb; PMID 20554955
- CBX2: HTRIdb; PMID 20554955
- CBX3: HTRIdb; PMID 20554955
- CBX8: HTRIdb; PMID 20554955
- CC2D2B: HTRIdb; PMID 20554955
- CCDC102B: HTRIdb; PMID 20554955
- CCDC138: HTRIdb; PMID 20554955
- CCDC141: HTRIdb; PMID 20554955
- CCDC146: HTRIdb; PMID 20554955
- CCDC148: HTRIdb; PMID 20554955
- CCDC158: HTRIdb; PMID 20554955
- CCDC163: HTRIdb; PMID 20554955
- CCDC167: HTRIdb; PMID 20554955
- CCDC170: HTRIdb; PMID 20554955
- CCDC171: HTRIdb; PMID 20554955
- CCDC191: HTRIdb; PMID 20554955
- CCDC197: HTRIdb; PMID 20554955
- CCDC3: HTRIdb; PMID 20554955
- CCDC50: HTRIdb; PMID 20554955
- CCDC6: HTRIdb; PMID 20554955
- CCDC66: HTRIdb; PMID 20554955
- CCDC82: HTRIdb; PMID 20554955
- CCDC88C: HTRIdb; PMID 20554955
- CCDC90B: HTRIdb; PMID 20554955
- CCDC91: HTRIdb; PMID 20554955
- CCDC97: HTRIdb; PMID 20554955
- CCL1: HTRIdb; PMID 20554955
- CCL13: HTRIdb; PMID 20554955
- CCL18: HTRIdb; PMID 20554955
- CCL3: HTRIdb; PMID 20554955
- CCL3L3: HTRIdb; PMID 20554955
- CCL4 (C-C motif chemokine ligand 4): HTRIdb; PMID 20554955
- CCL5: SIGNOR; PMID 38339310
- CCM2: HTRIdb; PMID 20554955
- CCN4: HTRIdb; PMID 20554955
- CCN6: HTRIdb; PMID 20554955
- CCNA2: HTRIdb; PMID 20554955
- CCNB3: HTRIdb; PMID 20554955
- CCND2: HTRIdb; PMID 20554955
- CCND3 (cyclin D3): HTRIdb; PMID 20554955
- CCNG2: HTRIdb; PMID 20554955
- CCNI: HTRIdb; PMID 20554955
- CCNJ: HTRIdb; PMID 20554955
- CCNK: HTRIdb; PMID 20554955
- CCNT2: HTRIdb; PMID 20554955
- CCNY: HTRIdb; PMID 20554955
- CCP110: HTRIdb; PMID 20554955
- CCR1: HTRIdb; PMID 20554955
- CCR10: HTRIdb; PMID 20554955
- CCR2: HTRIdb; PMID 20554955
- CCR3: HTRIdb; PMID 20554955
- CCR4: ARACNe-GTEx, CollecTRI, DoRothEA, DoRothEA-A, HTRIdb, TRRUST; PMID 20554955, 21036387
- CCR5: HTRIdb; PMID 20554955
- CCR6: HTRIdb; PMID 20554955
- CCR7: HTRIdb; PMID 20554955
- CCR9 (C-C motif chemokine receptor 9): HTRIdb; PMID 20554955
- CCRL2: HTRIdb; PMID 20554955
- CCSAP: HTRIdb; PMID 20554955
- CCSER1: HTRIdb; PMID 20554955
- CCSER2: HTRIdb; PMID 20554955
- CD101: CollecTRI, HTRIdb, IntAct; PMID 25567984, 20554955
- CD109: HTRIdb; PMID 20554955
- CD163L1: HTRIdb; PMID 20554955
- CD164: HTRIdb; PMID 20554955
- CD180: HTRIdb; PMID 20554955
- CD2: HTRIdb; PMID 20554955
- CD200R1 (CD200 receptor 1): HTRIdb; PMID 20554955
- CD226: HTRIdb; PMID 20554955
- CD247: HTRIdb; PMID 20554955
- CD27: HTRIdb; PMID 20554955
- CD274: SIGNOR; PMID 38339310
- CD28: HTRIdb; PMID 20554955
- CD300A: HTRIdb; PMID 20554955
- CD320: HTRIdb; PMID 20554955
- CD38: HTRIdb; PMID 20554955
- CD3E: HTRIdb; PMID 20554955
- CD40LG: HTRIdb; PMID 20554955
- CD44: HTRIdb; PMID 20554955
- CD48: HTRIdb; PMID 20554955
- CD5: HTRIdb; PMID 20554955
- CD53: HTRIdb; PMID 20554955
- CD55: HTRIdb; PMID 20554955
- CD58: HTRIdb; PMID 20554955
- CD6: HTRIdb; PMID 20554955
- CD69: HTRIdb; PMID 20554955
- CD80: HTRIdb; PMID 20554955
- CD84: HTRIdb; PMID 20554955
- CD86: HTRIdb; PMID 20554955
- CD8A: HTRIdb; PMID 20554955
- CD96: HTRIdb; PMID 20554955
- CDC123: HTRIdb; PMID 20554955
- CDC14A (cell division cycle 14A): HTRIdb; PMID 20554955
- CDC20B: HTRIdb; PMID 20554955
- CDC25B: HTRIdb; PMID 20554955
- CDC25C: HTRIdb; PMID 20554955
- CDC27: HTRIdb; PMID 20554955
- CDC37L1 (cell division cycle 37 like 1, HSP90 cochaperone): HTRIdb; PMID 20554955
- CDC42: HTRIdb; PMID 20554955
- CDC42EP3: HTRIdb; PMID 20554955
- CDC42SE2: HTRIdb; PMID 20554955
- CDC45: HTRIdb; PMID 20554955
- CDC6: HTRIdb; PMID 20554955
- CDC7: HTRIdb; PMID 20554955
- CDCA7: HTRIdb; PMID 20554955
- CDCA7L: HTRIdb; PMID 20554955
- CDCP1: HTRIdb; PMID 20554955
- CDH1: HTRIdb; PMID 20554955
- CDH12: HTRIdb; PMID 20554955
- CDH13: HTRIdb; PMID 20554955
- CDH2: HTRIdb; PMID 20554955
- CDH4: HTRIdb; PMID 20554955
- CDHR1: HTRIdb; PMID 20554955
- CDHR3: HTRIdb; PMID 20554955
- CDK1: HTRIdb; PMID 20554955
- CDK17: HTRIdb; PMID 20554955
- CDK19: HTRIdb; PMID 20554955
- CDK5R1 (cyclin dependent kinase 5 regulatory subunit 1): HTRIdb; PMID 20554955
- CDK6: HTRIdb; PMID 20554955
- CDKAL1: HTRIdb; PMID 20554955
- CDKL1: HTRIdb; PMID 20554955
- CDKL2: HTRIdb; PMID 20554955
- CDKL4: HTRIdb; PMID 20554955
- CDKN1A: CollecTRI, DoRothEA, TRRUST; PMID 19276356
- CDKN1B (cyclin dependent kinase inhibitor 1B): HTRIdb; PMID 20554955
- CDKN2AIP (CDKN2A interacting protein): HTRIdb; PMID 20554955
- CDKN3: HTRIdb; PMID 20554955
- CDO1: HTRIdb; PMID 20554955
- CDR2: HTRIdb; PMID 20554955
- CDV3: HTRIdb; PMID 20554955
- CDYL2: HTRIdb; PMID 20554955
- CEACAM21 (CEA cell adhesion molecule 21): HTRIdb; PMID 20554955
- CELA1: HTRIdb; PMID 20554955
- CELA2A: HTRIdb; PMID 20554955
- CELF2: HTRIdb; PMID 20554955
- CEMIP2: HTRIdb; PMID 20554955
- CENPC: HTRIdb; PMID 20554955
- CENPE: HTRIdb; PMID 20554955
- CENPF: HTRIdb; PMID 20554955
- CENPK: HTRIdb; PMID 20554955
- CENPN: HTRIdb; PMID 20554955
- CENPP: HTRIdb; PMID 20554955
- CENPU: HTRIdb; PMID 20554955
- CEP120: HTRIdb; PMID 20554955
- CEP128: HTRIdb; PMID 20554955
- CEP135: HTRIdb; PMID 20554955
- CEP170: HTRIdb; PMID 20554955
- CEP170P1: HTRIdb; PMID 20554955
- CEP43: HTRIdb; PMID 20554955
- CEP44: HTRIdb; PMID 20554955
- CEP63: HTRIdb; PMID 20554955
- CEP68 (centrosomal protein 68): HTRIdb; PMID 20554955
- CEP83: HTRIdb; PMID 20554955
- CEP85: HTRIdb; PMID 20554955
- CEP85L: HTRIdb; PMID 20554955
- CEP95: HTRIdb; PMID 20554955
- CERS6: HTRIdb; PMID 20554955
- CES3: HTRIdb; PMID 20554955
- CES4A: HTRIdb; PMID 20554955
- CETP: HTRIdb; PMID 20554955
- CFAP161: HTRIdb; PMID 20554955
- CFAP20: HTRIdb; PMID 20554955
- CFAP299 (cilia and flagella associated protein 299): HTRIdb; PMID 20554955
- CFAP36: HTRIdb; PMID 20554955
- CFAP43: HTRIdb; PMID 20554955
- CFAP54: HTRIdb; PMID 20554955
- CFAP58: HTRIdb; PMID 20554955
- CFAP77: HTRIdb; PMID 20554955
- CFAP95: HTRIdb; PMID 20554955
- CFAP97: HTRIdb; PMID 20554955
- CFH: HTRIdb; PMID 20554955
- CFL1: HTRIdb; PMID 20554955
- CFLAR: HTRIdb; PMID 20554955
- CGGBP1: HTRIdb; PMID 20554955
- CHAC2: HTRIdb; PMID 20554955
- CHCHD5 (coiled-coil-helix-coiled-coil-helix domain containing 5): HTRIdb; PMID 20554955
- CHD1 (chromodomain helicase DNA binding protein 1): HTRIdb; PMID 20554955
- CHD2: HTRIdb; PMID 20554955
- CHD7: HTRIdb; PMID 20554955
- CHD9: HTRIdb; PMID 20554955
- CHI3L2: HTRIdb; PMID 20554955
- CHIC2: HTRIdb; PMID 20554955
- CHN2: HTRIdb; PMID 20554955
- CHP1: HTRIdb; PMID 20554955
- CHRM3: HTRIdb; PMID 20554955
- CHRNA4: HTRIdb; PMID 20554955
- CHRNA6: HTRIdb; PMID 20554955
- CHRNB3: HTRIdb; PMID 20554955
- CHST11: HTRIdb; PMID 20554955
- CHSY1: HTRIdb; PMID 20554955
- CHURC1: HTRIdb; PMID 20554955
- CIB2: HTRIdb; PMID 20554955
- CIITA (class II major histocompatibility complex transactivator): HTRIdb; PMID 20554955
- CILK1: HTRIdb; PMID 20554955
- CILP: HTRIdb; PMID 20554955
- CIP2A: HTRIdb; PMID 20554955
- CIRSR: HTRIdb; PMID 20554955
- CITED2: HTRIdb; PMID 20554955
- CKAP5: HTRIdb; PMID 20554955
- CLASP1: HTRIdb; PMID 20554955
- CLCA2: HTRIdb; PMID 20554955
- CLCC1: HTRIdb; PMID 20554955
- CLCN1: HTRIdb; PMID 20554955
- CLCN3: HTRIdb; PMID 20554955
- CLDN16: HTRIdb; PMID 20554955
- CLDND1: HTRIdb; PMID 20554955
- CLEC16A: HTRIdb; PMID 20554955
- CLEC18A: HTRIdb; PMID 20554955
- CLEC18B: HTRIdb; PMID 20554955
- CLEC18C: HTRIdb; PMID 20554955
- CLEC1A: HTRIdb; PMID 20554955
- CLEC2A: HTRIdb; PMID 20554955
- CLEC2B: HTRIdb; PMID 20554955
- CLEC2D: HTRIdb; PMID 20554955
- CLEC4A: HTRIdb; PMID 20554955
- CLEC6A: HTRIdb; PMID 20554955
- CLEC9A (C-type lectin domain containing 9A): HTRIdb; PMID 20554955
- CLECL1: HTRIdb; PMID 20554955
- CLIC5: HTRIdb; PMID 20554955
- CLINT1: HTRIdb; PMID 20554955
- CLIP4: HTRIdb; PMID 20554955

Transcription factor: FOXP3 (forkhead box P3)
